Reaction: PMF (MNXM01) [side 1] + salicylate (MNXM730078) [side 1] = PMF (MNXM01) [side 2] + salicylate (MNXM730078) [side 2]
Mass and charge balanced. Transport between compartments.
Compounds:
- PMF (MNXM01; mnx:PMF), H, charge 1, SMILES [H+]
- salicylate (MNXM730078; chebi:30762), C7H5O3, charge -1, SMILES O=C([O-])C1=C(O)C=CC=C1

The same reaction in each source database:
- ModelSEED: H+ [outside] + SALC [outside] = H+ [inside] + SALC [inside]

Names: Salicylate transport via proton symport

Source identifiers: ModelSEED rxn12589
MetaNetX MNXR137102
